Curated chemical-gene interactions, Comparative Toxicogenomics Database
Organism: Homo sapiens

The compound binds to protein:
- JAK2 (PMID 22087750)

Compound: Thienopyridines (MeSH D058924)
